FBH1 (F-box protein, helicase, 18)
Signalling relations curated in SPIKE. Organism: Homo sapiens.

- Interacts with: RPL13A (IP) [PMID 16169070]; PIM2 (IP) [PMID 16169070, 16713569]; RBX1 (IP) [PMID 16189514]; SKP1 (IP) [PMID 16189514]; CUL1 (IP) [PMID 16189514]